Mapk8ip3 (MGI:MGI:1353598)
GO-CAM causal activity model. Organism: Mus musculus.

Annotated activities:
- Mapk8ip3 acts causally upstream of or within axon guidance (occurs in cerebral cortex) [mutant phenotype: PMID 15572149]
- Mapk8ip3 acts causally upstream of or within lung morphogenesis [mutant phenotype: PMID 18324732]
- Mapk8ip3 acts causally upstream of or within axon guidance (occurs in thalamus) [mutant phenotype: PMID 15572149]
- Mapk8ip3 acts causally upstream of or within JNK cascade [direct assay: PMID 10629060]
- Mapk8ip3 acts causally upstream of or within axon guidance (occurs in hippocampus) [mutant phenotype: PMID 15572149]
- Mapk8ip3 acts causally upstream of or within positive regulation of JUN kinase activity [direct assay: PMID 15767678]
- Mapk8ip3 acts causally upstream of or within axon guidance (occurs in optic nerve) [mutant phenotype: PMID 15572149]
- Mapk8ip3 acts causally upstream of or within lung alveolus development (results in development of left lung alveolar system) [mutant phenotype: PMID 18324732]
- Mapk8ip3 acts causally upstream of or within forebrain development (results in development of cerebral cortex) [mutant phenotype: PMID 15572149]
- Mapk8ip3 acts causally upstream of or within in utero embryonic development [mutant phenotype: PMID 18324732]
- Mapk8ip3 acts causally upstream of or within post-embryonic development [mutant phenotype: PMID 18324732]
- Mapk8ip3 acts causally upstream of or within regulation of gene expression [direct assay: PMID 18324732]
- Mapk8ip3 acts causally upstream of or within respiratory gaseous exchange by respiratory system [mutant phenotype: PMID 12897243]
- Mapk8ip3 acts causally upstream of or within forebrain development (results in development of telencephalon) [mutant phenotype: PMID 12897243]
- Mapk8ip3 acts causally upstream of or within forebrain development (results in development of thalamus) [mutant phenotype: PMID 15572149]
- Mapk8ip3 acts causally upstream of or within intracellular protein localization (occurs in forebrain; occurs in CNS neuron (sensu Vertebrata); primary input Calb2) [mutant phenotype: PMID 15572149]
- Mapk8ip3 acts causally upstream of or within forebrain development (results in development of hippocampus) [mutant phenotype: PMID 15572149]
- Mapk8ip3 has protein binding; input Map3k5 [physical interaction: PMID 15767678]
- Mapk8ip3 has protein binding; input Map3k11 [physical interaction: PMID 15767678]
- Mapk8ip3 has protein binding; input Mapk10 [physical interaction: PMID 15767678]
- Mapk8ip3 has protein binding; input Map2k7 [physical interaction: PMID 15767678]
Other statements:
- Mapk8ip3 (located in axolemma (part of CNS neuron (sensu Vertebrata); part of cerebellar cortex)) [direct assay: PMID 16606357]
- Mapk8ip3 (located in cytoplasm) [direct assay: PMID 15767678]
- Mapk8ip3 (located in dendrite (part of Purkinje cell; part of cerebellar cortex)) [direct assay: PMID 16606357]
- Mapk8ip3 (located in plasma membrane (part of cerebellar cortex; part of Purkinje cell)) [direct assay: PMID 16606357]
- Mapk8ip3 (located in smooth endoplasmic reticulum (part of cerebellar cortex; part of Purkinje cell)) [direct assay: PMID 16606357]